L-tryptophan biosynthesis in Shewanella sp. (strain MR-7)

Class: Amino-acid biosynthesis

Sub-pathway: L-tryptophan from chorismate
Step 2 of 5: Anthranilate phosphoribosyltransferase, gene trpD (Shewmr7_1526), UniProt Q0HWI1, EC 2.4.2.18
  N-(5-phospho-beta-D-ribosyl)anthranilate + diphosphate = 5-phospho-alpha-D-ribose 1-diphosphate + anthranilate [RHEA:11768]
  Cofactors: Mg(2+)
  Evidence for the pathway: by sequence model
Step 5 of 5: Tryptophan synthase beta chain, gene trpB (Shewmr7_1524), UniProt Q0HWI3, EC 4.2.1.20
  (1S,2R)-1-C-(indol-3-yl)glycerol 3-phosphate + L-serine = D-glyceraldehyde 3-phosphate + L-tryptophan + H2O [RHEA:10532]
  Cofactors: pyridoxal 5'-phosphate
  Function: The beta subunit is responsible for the synthesis of L-tryptophan from indole and L-serine.
  Evidence for the pathway: by sequence model
